Reaction: melatonin (MNXM726720) [side 1] = melatonin (MNXM726720) [side 2]
Mass and charge balanced. Transport between compartments.

The same reaction in each source database:
- BiGG: Melatn c [model boundary] = Melatn c [extracellular]
- BiGG: Melatn c [extracellular] = Melatn c [cytosol]
- VMH: melatonin [cytosol] => melatonin [extracellular]

Names: Exchange of Melatonine; Melatonin Diffusion, Cytosol

Source identifiers: BiGG EX_melatn_e, BiGG MELATNte, VMH MELATNte
MetaNetX MNXR156918
